Relations of Homo sapiens PDZD4 in Comparative Toxicogenomics Database, through Pathway Commons
Pathway Commons computed the links between genes from records about chemicals. Many just mean that two genes share a chemical or a treatment in the cited papers.

PDZD4 has its expression controlled by TGFB1 [PMID 30165855].
PDZD4 is affected by 17beta-estradiol [PMID 30165855]; Aflatoxin B2 alpha [PMID 30157460]; N(alpha)-methyl-L-tryptophan [PMID 31054353]; aldehyde [PMID 25014914]; benzo[a]pyrene [PMID 27901495]; bis(2-ethylhexyl) phthalate [PMID 31163220]; butanal [PMID 26079696]; cisplatin [PMID 27392435]; pentanal [PMID 26079696]; propanal [PMID 26079696]; sodium arsenite [PMID 25879800]; valproic acid [PMID 25979313, 29154799].